7-dehydrocholesterol reductase (gene DHCR7, UniProt Q5E9J5, BMDBP00910)

Organism: Bos taurus
Type: enzyme
EC: 1.3.1.21
General function: Involved in 7-dehydrocholesterol reductase activity
Specific function: Production of cholesterol by reduction of C7-C8 double bond of 7-dehydrocholesterol (7-DHC).

Pathways
Cholesterol biosynthesis; Steroid Biosynthesis (SMP0087233)

Associated metabolites
7-Dehydrocholesterol; Cholesterol; NADP; NADPH